Organism: Homo sapiens
Source: CORUM
Cell line: 293T cells
Purification: coimmunoprecipitation
Reference: PMID 11546873

Subunits (4):
- NXF1 (nuclear RNA export factor 1): Nuclear RNA export factor 1
- UPF3A (UPF3A regulator of nonsense mediated mRNA decay): Regulator of nonsense transcripts 3A
- ALYREF (Aly/REF export factor): THO complex subunit 4
- RBM8A (RNA binding motif protein 8A): RNA-binding protein 8A

Complex: ALYREF-NXF1-RBM8A-UPF3A complex
Experiments suggest that hUpf3 is a bona fide component of the nuclear mRNP complex that is produced by splicing, and that hUpf3 binds specifically upstream of exon-exon junctions. Moreover, hUpf3 interacts with Y14 via protein-protein interaction and thus participates with Y14 in the formation of the complex that assembles approx. 20 nt relative to exon-exon junctions. This splicing-dependent exon-exon junction complex appears to be multifunctional.
Synonyms: ALYREF-TAP-Y14-UPF3A complex
Functions: nuclear-transcribed mRNA catabolic process, nonsense-mediated decay; nucleoplasm; nuclear export
